Organism: Hyphomonas neptunium (strain ATCC 15444)

Member: S-adenosylmethionine:tRNA ribosyltransferase-isomerase, gene queA (HNE_2757), UniProt Q0BYK7, EC 2.4.99.17
  7-aminomethyl-7-carbaguanosine(34) in tRNA + S-adenosyl-L-methionine = epoxyqueuosine(34) in tRNA + adenine + L-methionine + 2 H(+) [RHEA:32155]
  Location: Cytoplasm
  Function: Transfers and isomerizes the ribose moiety from AdoMet to the 7-aminomethyl group of 7-deazaguanine (preQ1-tRNA) to give epoxyqueuosine (oQ-tRNA).
  Evidence for the pathway: by sequence model
Member: NADPH-dependent 7-cyano-7-deazaguanine reductase, gene queF (HNE_1855), UniProt Q0C137, EC 1.7.1.13
  7-aminomethyl-7-carbaguanine + 2 NADP(+) = 7-cyano-7-carbaguanine + 2 NADPH + 3 H(+) [RHEA:13409]
  Location: Cytoplasm
  Function: Catalyzes the NADPH-dependent reduction of 7-cyano-7-deazaguanine (preQ0) to 7-aminomethyl-7-deazaguanine (preQ1).
  Evidence for the pathway: by sequence model

Pathway: tRNA-queuosine biosynthesis (trna modification) in Hyphomonas neptunium (strain ATCC 15444).
